Organism: Mycolicibacterium paratuberculosis (strain ATCC BAA-968 / K-10) (Mycobacterium paratuberculosis)

Member: Elongation factor P, gene efp (MAP_1097), UniProt Q741J3
  Location: Cytoplasm
  Function: Involved in peptide bond synthesis. Stimulates efficient translation and peptide-bond synthesis on native or reconstituted 70S ribosomes in vitro. Probably functions indirectly by altering the affinity of the ribosome for aminoacyl-tRNA, thus increasing their reactivity as acceptors for peptidyl transferase.
  Evidence for the pathway: by sequence model

Pathway: polypeptide chain elongation (protein biosynthesis) in Mycolicibacterium paratuberculosis (strain ATCC BAA-968 / K-10) (Mycobacterium paratuberculosis).
